Octadecanoyl-ACP (cpd15268) in ModelSEED biochemistry

formula C29H55N2O8PRS, charge -2, mass 623.0

Synonyms: Octadecanoyl-ACP (n-C18:0ACP); Octadecanoyl-ACP-n-C18-0ACP

BiGG ocdcaACP

Formed in:
- ATP + ocdca + ACP <=> PPi + AMP + H+ + Octadecanoyl-ACP (rxn08019, EC 6.2.1.20)
- NADH + H+ + trans-octadec-2-enoyl-[acyl-carrier protein] <=> NAD + Octadecanoyl-ACP (rxn08396, EC 1.3.1.9)
- NADPH + H+ + trans-octadec-2-enoyl-[acyl-carrier protein] <=> NADP + Octadecanoyl-ACP (rxn08397, EC 1.3.1.10)
- 2 NADPH + 2 H+ + Malonyl-acyl-carrierprotein- + Palmitoyl-ACP <=> H2O + 2 NADP + CO2 + ACP + Octadecanoyl-ACP (rxn09428)
- Octadecanoyl-ACP [outside] <=> Octadecanoyl-ACP [inside] (rxn09758)
- 16 NADPH + 15 H+ + Acetoacetyl-ACP + 7 Malonyl-acyl-carrierprotein- <=> 8 H2O + 16 NADP + 7 CO2 + 7 ACP + Octadecanoyl-ACP (rxn10954)
Consumed in:
- 2 H+ + Octadecanoyl-ACP + 1-octadecanoyl-sn-glycerol 3-phosphate <=> ACP + 1,2-dioctadecanoyl-sn-glycerol 3-phosphate (rxn08088, EC 2.3.1.51)
- H+ + Glycerol-3-phosphate + Octadecanoyl-ACP <=> ACP + 1-octadecanoyl-sn-glycerol 3-phosphate (rxn08551, EC 2.3.1.15)
- H2O + Octadecanoyl-ACP <=> ocdca + ACP (rxn09456, EC 3.1.2.14)
- Octadecanoyl-ACP + UDP-2-hydroxyoctadecanoyl-D-glucosamine <=> ACP + u2ga-HP (rxn10969)
- Glycerol-3-phosphate + 0.25 Octadecenoyl-ACP + 0.38 Hexadecenoyl-ACP + 0.02 Octadecanoyl-ACP + 0.13 Palmitoyl-ACP + 0.13 Iso-C17:0 ACP + 0.07 Iso-C13:0 ACP + 0.12 Iso-C14:0 ACP + 0.33 iso-C15:0 ACP + 0.15 Iso-C16:0 ACP + 0.03 heptadecanoyl-ACP (n-C17:0ACP) + 0.25 heptadecenoyl ACP (C17:1ACP) + 0.02 pentadecanoyl-ACP (n-C15:0ACP) + 0.12 pentadecenoyl-ACP (C15:1ACP) <=> 1,2-diacyl-sn-glycerol 3-phosphate + 2 ACP (rxn13736)
- 0.5 Glycerol-3-phosphate + 0.13 Hexadecenoyl-ACP + 0.03 Octadecanoyl-ACP + 0.33 Palmitoyl-ACP + 0.51 trans-octadec-2-enoyl-[acyl-carrier protein] <=> 0.01 1,2-diacyl-sn-glycerol 3-phosphate + ACP (rxn13785)
- Glycerol-3-phosphate + 0.08 Hexadecenoyl-ACP + 0.04 Octadecanoyl-ACP + 0.06 Octadecynoyl-ACP + 1.38 Palmitoyl-ACP + 0.26 Myristoyl-ACPs + 0.06 cis-octadec-11-enoyl-[acyl-carrier protein] + 0.12 Octadecatetraenoyl-ACP (n-C18:4ACP) <=> 2 ACP + 0.02 Phosphatidate (S. typhimurium) (rxn30511)